Regulated entity: GDF15
Type: protein
Organism: Homo sapiens
Identifier: Q99988
Protein name: Growth/differentiation factor 15

Curated causal relations that act on it:
ATF3 (Cyclic AMP-dependent transcription factor ATF-3) increases the expression of GDF15 by transcriptional regulation.
  Evidence (PMID 15670751; Homo sapiens): In addition, DIM increased the expression of NAG-1 as well as activating transcription factor 3 (ATF3), and the induction of ATF3 was earlier than that of NAG-1. The DIM treatment increased luciferase activity of NAG-1 in HCT-116 cells transfected with NAG-1 promoter construct. The results suggest that I3C represses cell proliferation through up-regulation of NAG-1 and that ATF3 may play a pivotal role in DIM-induced NAG-1 expression in human colorectal cancer cells.

CEBPB (CCAAT/enhancer-binding protein beta) increases the expression of GDF15 by transcriptional regulation.
  Evidence (PMID 24086573; Homo sapiens, Hep-G2 cell): Promoter analysis and chromatin immunoprecipitation analysis revealed that CEBPB could contribute to K7174-mediated transcriptional activation of GDF15.

EGR1 (Early growth response protein 1) increases the expression of GDF15 by transcriptional regulation (indirect).
  Evidence (PMID 17715378; Homo sapiens, A-549 cell): Isochaihulactone treatment increased the luciferase activity of NAG-1 in A549 cells transfected with the NAG-1 promoter construct. This induction increased expression of NAG-1 that was p53-independent and Sp1-dependent. Our findings suggest that NAG-1 expression is up-regulated by isochaihulactone through an ERK-dependent pathway involving the activation of EGR-1.

TWIST1 (Twist-related protein 1) increases the expression of GDF15 by transcriptional regulation (indirect).
  Evidence (PMID 19051271; Homo sapiens, HGC-27 cell): we performed microarray analysis to compare the gene expression profiles in HGC-27 cells, with or without small interfering RNA (siRNA)-mediated depletion of TWIST. Our results showed that NF1, RAP1A, SRPX, RBL2, PFDN4, ILK, F2R, ERBB3, and MYB were up-regulated, whereas AKR1C2, FOS, GDF15, NR2F1, ATM, and CTPS were down-regulated after TWIST depletion

TWIST2 (Twist-related protein 2) increases the expression of GDF15 by transcriptional regulation (indirect).
  Evidence (PMID 19051271; Homo sapiens, HGC-27 cell): we performed microarray analysis to compare the gene expression profiles in HGC-27 cells, with or without small interfering RNA (siRNA)-mediated depletion of TWIST. Our results showed that NF1, RAP1A, SRPX, RBL2, PFDN4, ILK, F2R, ERBB3, and MYB were up-regulated, whereas AKR1C2, FOS, GDF15, NR2F1, ATM, and CTPS were down-regulated after TWIST depletion